probable lyase (PA3517)

Organism: Pseudomonas aeruginosa PAO1
Location: Cytoplasmic
General function: purine ribonucleotide biosynthetic process
Specific function: catalytic activity, N6-(1,2-dicarboxyethyl)AMP AMP-lyase (fumarate-forming) activity

Gene Ontology
Function: catalytic activity; N6-(1,2-dicarboxyethyl)AMP AMP-lyase (fumarate-forming) activity
Process: purine ribonucleotide biosynthetic process